Curated chemical-gene interactions, Comparative Toxicogenomics Database (part 2 of 12)
Organism: Homo sapiens

- RAB35, RAB36, RAB3IL1, RAB40B, RAB40C, RAB42, RAB43, RAB4B, RAB4B-EGLN2, RAB5C, RAB5IF, RAB6A, RAB7A, RAB7B, RAB8A, RAB9A, RABEP2, RABEPK, RABGEF1, RABGEF1P1, RABIF, RABL2A, RABL2B, RABL6, RAC1, RAC2, RAC3, RACK1, RAD1, RAD23A, RAD9A, RAE1, RAI1, RALGAPA2, RALGDS, RALGPS1, RALY, RALY-AS1, RAMP1, RANBP1, RANBP2, RANBP3-DT, RANGAP1, RAP1GAP, RAP2B, RAPGEF1, RAPGEF4, RAPGEFL1, RASA3, RASA4, RASA4B, RASA4CP, RASL10A, RASL11A, RASSF1, RASSF10, RASSF1-AS1, RASSF3, RASSF4, RASSF7, RASSF8-AS1, RB1-DT, RBAKDN, RBBP6, RBBP7, RBCK1, RBFOX1, RBL1, RBM10, RBM14, RBM14-RBM4, RBM15, RBM15B, RBM18, RBM19, RBM22, RBM23, RBM3, RBM38, RBM39, RBM42, RBM45, RBM7, RBMS2, RBPJ, RBPMS, RBPMS-AS1, RBX1, RCAN3, RCC1L, RCCD1, RCE1, RCSD1, RDH10, RDH13, RDH5, REC8, RECQL4, REEP2, REEP4, REEP6, REL, RELL2, REM2, REPIN1, RER1, RETSAT, REV3L, REX1BD, REXO1, REXO4, RFC2, RFC4, RFK, RFLNB, RFNG, RFTN1, RFWD3, RFX1, RFXANK, RGL2, RGMB, RGS10, RGS12, RGS14, RGS19, RGS2, RGS3, RGS6, RGS7, RHBDD2, RHBDD3, RHBDF1, RHEB, RHEBL1, RHOBTB1, RHOBTB2, RHOC, RHOF, RHOG, RHOJ, RHOT2, RHOU, RHPN1, RIC1, RIC8A, RILP, RILPL1, RILPL2, RIMBP3 (PMID 34520756)
- RIMBP3B, RIMBP3C, RIMOC1, RIN3, RINL, RINT1, RIPK1, RIPPLY2, RIT1, RITA1, RMDN3, RMI2, RMND5B, RMRP, RN7SL3, RN7SL832P, RNA18SN1, RNA18SN2, RNA18SN3, RNA18SN4, RNA18SN5, RNA28SN1, RNA28SN2, RNA28SN3, RNA28SN4, RNA28SN5, RNA45SN1, RNA45SN2, RNA45SN3, RNA45SN4, RNA45SN5, RNASEH1, RNASEH1-DT, RNASEH2C, RNASEK-C17orf49, RND1, RND3, RNF10, RNF103, RNF11, RNF113A, RNF123, RNF135, RNF139, RNF14, RNF149, RNF151, RNF152, RNF166, RNF168, RNF181, RNF185, RNF187, RNF207, RNF207-AS1, RNF213, RNF213-AS1, RNF215, RNF225, RNF227, RNF25, RNF26, RNF31, RNF34, RNF4, RNF40, RNF44, RNF7, RNH1, RNMT, RNPEP, RNPEPL1, RNPS1, RNU12, ROBO3, ROGDI, ROM1, ROMO1, ROPN1L, ROPN1L-AS1, ROR1, RPAP1, RPF2, RPH3AL, RPL10A, RPL11, RPL12, RPL13, RPL14, RPL15, RPL18, RPL18A, RPL19, RPL21, RPL22, RPL23A, RPL23AP53, RPL24, RPL27, RPL28, RPL29, RPL3, RPL32, RPL32P3, RPL35, RPL36, RPL36AL, RPL38, RPL6, RPL7A, RPL9, RPLP0, RPLP1, RPLP2, RPN1, RPP14, RPP21, RPP25, RPP25L, RPP38, RPP38-DT, RPS10, RPS11, RPS14, RPS15, RPS15A, RPS16, RPS17, RPS18, RPS19, RPS19BP1, RPS2, RPS20, RPS21, RPS24, RPS26, RPS27, RPS28, RPS2P32, RPS5, RPS6KA1, RPS6KA2, RPS6KA4, RPS6KB2, RPS6KL1, RPS8, RPUSD3, RPUSD4, RRAGA, RRAS (PMID 34520756)
- RRM2, RRM2B, RRN3, RRP1, RRP12, RRP36, RRP7A, RRP7BP, RRP8, RRP9, RRS1, RSAD1, RSL1D1, RSPH10B, RSPH10B2, RSPH3, RSPH4A, RSPH6A, RTEL1, RTEL1-TNFRSF6B, RTF2, RTL10, RTL5, RTL8A, RTL8B, RTL8C, RTN2, RTN4R, RTN4RL1, RUBCN, RUFY1, RUNDC1, RUNX3, RUSC1, RUSC1-AS1, RUSC2, RUVBL1-AS1, RUVBL2, RWDD2A, RWDD3, RWDD4, RXFP2, RYBP, S100A11, S100A13, S100A16, S100A4, S1PR1-DT, S1PR2, S1PR3, S1PR5, SAC3D1, SACS, SAE1, SAFB, SAFB2, SALL2, SAMD14, SAMD4B, SAP25, SAP30BP, SAPCD1, SARM1, SARS2, SART1, SART3, SASH1, SAT1, SAT2, SAV1, SAYSD1, SBDS, SBDSP1, SBF1, SBF2-AS1, SBNO2, SCAANT1, SCAF1, SCAMP1-AS1, SCAMP2, SCAMP3, SCAMP4, SCAND1, SCARA3, SCARF1, SCARNA2, SCARNA22, SCLY, SCN1A-AS1, SCN1B, SCNN1D, SCO1, SCO2, SCOC, SCRIB, SCYL1, SCYL2, SDAD1P1, SDC3, SDC4, SDCBP2-AS1, SDF2, SDF2L1, SDF4, SDHAF1, SDHAF2, SDHAF4, SDHAP1, SDHAP2, SDHAP4, SDHB, SDK1, SDK2, SDR39U1, SDSL, SEC13, SEC14L2, SEC14L5, SEC16A, SEC23A-AS1, SEC24A, SEC24B-AS1, SEC24C, SEC24D, SEC61A1, SECISBP2, SEH1L, SELENOH, SELENOK, SELENOM, SELENON, SELENOO, SELENOS, SELENOW, SELPLG, SEMA3B-AS1, SEMA4B, SEMA4C, SEMA6C, SEMA7A, SENCR, SENP2, SENP3, SENP3-EIF4A1, SENP5, SENP8, SEPT5-GP1BB, SEPTIN10, SEPTIN14P6, SEPTIN5 (PMID 34520756)
- SEPTIN7P9, SEPTIN8, SEPTIN9, SERF1A, SERF1B, SERHL2, SERINC2, SERP1, SERPINA1, SERPINB1, SERPINF2, SERPINH1, SERTAD1, SERTAD3, SERTAD4, SESN2, SETD1A, SETD1B, SETD6, SEZ6L2, SF1, SF3A1, SF3A2, SF3B2, SF3B5, SFN, SFSWAP, SFT2D1, SFT2D3, SFTA1P, SFXN2, SFXN3, SFXN5, SGCG, SGF29, SGK1, SGMS1-AS1, SGSH, SGSM1, SGSM3, SGTA, SH2B1, SH2B2, SH2D5, SH3BGRL3, SH3BP1, SH3BP5L, MNMIP1, SH3GL1P1, SH3GL1P2, SH3GLB2, SH3PXD2B, SH3RF2, SH3TC1, SHANK2, SHARPIN, SHBG, SHC1, SHC2, SHFL, SHISA4, SHISA5, SHKBP1, SHMT1, SHMT2, SHOX2, SHPK, SHROOM1, SIAH2, SIGIRR, SIGMAR1, SIKE1, SIN3B, SINHCAF, SIPA1, SIPA1L3, SIRPA, SIRT2, SIRT3, SIRT5, SIRT6, SIVA1, SIX2, SIX5, SKI, SKIC8, SLBP, SLC11A1, SLC12A4, SLC12A9, SLC15A4, SLC16A13, SLC16A3, SLC16A5, SLC19A1, SLC19A2, SLC20A1, SLC20A1-DT, SLC22A20P, SLC22A23, SLC23A3, SLC25A10, SLC25A11, SLC25A19, SLC25A21-AS1, SLC25A22, SLC25A23, SLC25A24, SLC25A25-AS1, SLC25A29, SLC25A3, SLC25A32, SLC25A34, SLC25A34-AS1, SLC25A35, SLC25A38, SLC25A39, SLC25A42, SLC25A44, SLC25A5, SLC25A5-AS1, SLC25A6, SLC26A10P, SLC26A11, SLC26A6, SLC27A1, SLC27A3, SLC27A4, SLC27A5, SLC28A1, SLC29A1, SLC29A2, SLC2A11, SLC2A6, SLC2A8, SLC30A4, SLC31A2, SLC33A2, SLC35A1, SLC35A4, SLC35B1, SLC35B2, SLC35C1, SLC35E1, SLC35E2A, SLC35E2B, SLC35E4, SLC35F3, SLC35F5, SLC35F6 (PMID 34520756)
- SLC35G1, SLC35G2, SLC35G5, SLC35H1, SLC36A1, SLC37A4, SLC38A1, SLC38A10, SLC38A12, SLC38A7, SLC39A13, SLC39A14, SLC39A3, SLC39A4, SLC39A5, SLC39A6, SLC39A9, SLC3A2, SLC41A3, SLC43A1, SLC43A2, SLC44A2, SLC45A1, SLC45A3, SLC45A4, SLC46A1, SLC47A1, SLC48A1, SLC4A11, SLC4A2, SLC4A3, SLC4A5, SLC50A1, SLC52A2, SLC5A6, SLC60A2, SLC61A1, SLC66A1, SLC66A2, SLC66A3, SLC67A1, SLC67A2, SLC68A1, SLC6A6, SLC6A9, SLC7A1, SLC7A6, SLC7A6OS, SLC9A3, SLC9A3-AS1, SLC9A3-OT1, SLC9A5, SLC9A8, SLC9B2, SLCO4A1, SLCO5A1, SLFN13, SLFNL1-AS1, SLIT1, SLMO2-ATP5E, SLTM, SLX1A, SLX1A-SULT1A3, SLX1B, SLX1B-SULT1A4, SLX4, SLX9, SMAGP, SMARCA4, SMARCB1, SMARCC2, SMARCD1, SMARCD2, SMC1A, SMC5, SMCR8, SMDT1, SMG1P1, SMG1P3, SMG1P5, SMG5, SMG8, SMG9, SMIM11, SMIM12, SMIM15, SMIM15-AS1, SMIM2, SMIM7, SMKR1, SMN1, SMN2, SMOC1, SMPD1, SMPD2, SMPD4, SMPD4BP, SMPDL3A, SMTN, SMURF2, SMURF2P1-LRRC37BP1, SNAI1, SNAP29, SNAP47, SNAPC2, SNAPC4, SNAPC5, SNHG10, SNHG11, SNHG15, SNHG17, SNHG20, SNHG25, SNHG29, SNHG6, SNHG7, SNHG9, SNIP1, SNN, SNORA10, SNORA31B, SNORA44, SNORA48, SNORA57, SNORA5B, SNORA64, SNORA65, SNORA70, SNORA7A, SNORD118, SNORD134, SNORD141A, SNORD141B, SNORD167, SNORD17, SNORD22, SNORD32A, SNORD33, SNORD37, SNORD43, SNORD86, SNORD88B, SNPH, SNRNP200, SNRNP40, SNRNP70, SNRPA1, SNRPB, SNRPD1, SNRPD2 (PMID 34520756)
- SNRPF-DT, SNRPG, SNTA1, SNTB1, SNU13, SNUPN, SNX11, SNX17, SNX19, SNX21, SNX22, SNX29, SNX33, SNX5, SNX8, SOCS3, SOD2, SOD2-OT1, SON, SORBS1, SORBS2, SORBS3, SOWAHC, SOWAHD, SOX12, SOX13, SOX30, SOX7, SP100, SP140L, SP2, SP6, SPACA6, SPACA9, SPACDR, SPAG4, SPAG5-AS1, SPAG7, SPART, SPATA2, SPATA20, SPATA31J1, SPATA32, SPC24, SPCS1, SPCS3, SPDYA, SPEG, SPEGNB, SPEM1, SPEN-AS1, SPESP1, SPG7, SPHK1, SPHK2, SPIN2A, SPIN2B, SPINDOC, SPIRE2, SPMAP2L, SPMIP1, SPMIP11, SPMIP8, SPNS1, SPON2, SPOUT1, SPPL2A, SPPL2B, SPR, SPRED1, SPRED2, SPRING1, SPRTN, SPRYD3, SPSB1, SPSB2, SPSB3, SPTY2D1, SRC, SRCIN1, SRD5A1, SREBF1, SREBF2, SRGAP2-AS1, SRGAP3, SRM, SRP14, SRP14-DT, SRP19, SRP68, SRP9, SRPRA, SRR, SRRM1, SRRM2, SRRM2-AS1, SRRM3, SRRT, SRSF2, SRSF4, SRSF5, SRSF6, SRSF8, SRSF9, SRXN1, SS18L1, SS18L2, SSBP4, SSNA1, SSR4, SSR4P1, SSRP1, SSU72, ST20, ST3GAL2, ST3GAL3, ST6GALNAC3, ST6GALNAC4, ST6GALNAC6, STAC2, STAC3, STAG3L5P, STAP2, STARD10, STARD3, STARD7, STARD7-AS1, STAT2, STAT3, STAT5A, STAT5B, STBD1, STEAP3, STIMATE, STIMATE-MUSTN1, STING1, STK10, STK11, STK11IP, STK16, STK17B, STK24-AS1, STK25, STK32C, STK38L, STK40, STKLD1, STMN3, STOML1, STPG3-AS1 (PMID 34520756)
- STPG4, STRADA, STRIP1, STRN3, STRN4, STUB1, STX10, STX11, STX16-NPEPL1, STX1A, STX1B, STX2, STX3, STX4, STX5, STX5-DT, STXBP2, STXBP6, STYXL2, SUB1, SUFU, SUGP1, SUGP2, SUGT1P1, SULT1A3, SULT1A4, SUMF2, SUMO3, SUPT16H, SUPT5H, SUPT6H, SUPV3L1, SURF1, SURF2, SURF4, SUSD1, SUSD2, SVIL, SVOP, SWI5, SYAP1, SYBU-AS1, SYCP2L, SYDE1, SYMPK, SYN2, SYNDIG1, SYNE1, SYNE3, SYNGAP1, SYNGR1, SYNGR2, SYP, SYS1, SYS1-DBNDD2, SYT5, SYTL3, SYVN1, SZRD1, TACC1, TACC3, TACO1, TADA2B, TAF10, TAF11, TAF13, TAF1C, TAF4, TAF6L, TAF7, TAF8, TAFAZZIN, TAGLN2, TAMALIN, TANGO2, TAOK2, TAP1, TAP2, TAPBP, TARBP2, TARDBP, TATDN2, TAX1BP3, TBC1D10A, TBC1D10B, TBC1D13, TBC1D16, TBC1D17, TBC1D22A, TBC1D24, TBC1D25, TBC1D26, TBC1D3, TBC1D3B, TBC1D3C, TBC1D3D, TBC1D3E, TBC1D3F, TBC1D3G, TBC1D3H, TBC1D3I, TBC1D3JP, TBC1D3K, TBC1D3L, TBC1D3P1-DHX40P1, TBC1D3P2, TBC1D9B, TBCB, TBCC, TBCCD1, TBCE, TBKBP1, TBL3, FYRD1, FASTKD4, TBX1, TBX18, TBX2, TBX3, TBXA2R, TBXAS1, TCAP, TCEA2, TCEA3, TCEAL4, TCEANC, TCF19, TCF25, TCF3, TCF7, TCIRG1, TCOF1, TCTA, TCTN1, TDG, TEAD3, TEAD4, TECPR1, TEDC1, TEDC2, TEDC2-AS1, TEKTIP1, TELO2, TEN1, TEN1-CDK3, TENM2, TENT5C, TEP1, TEPSIN, TERT (PMID 34520756)
- TESK1, TEX261, TEX264, TEX30, TEX52, TFAP2A-AS2, TFAP2E, TFAP4, TFDP1, TFE3, TFPI, TFPT, TFRC, TG, TGFB1, TGFB3, TGFBI, TGFBR2, TGFBR3L, THAP11, THAP3, THAP5, THAP7, THBS2-AS1, THBS3, THG1L, THNSL2, THOP1, THRA, THRAP3, THRB, TIAM2, TICAM1, TIFA, TIGAR, TIGD3, TIGD5, TIGD6, TIMM10, TIMM10B, TIMM13, TIMM17A, TIMM17B, TIMM22, TIMM29, TIMM44, TIMM50, TIMM8A, TIMP1, TIMP2, TINF2, TIPRL, TJAP1, TJP2, TK1, TK2, TKFC, TKT, TLCD2, TLCD5, TLE1, TLE4, TLE5, TLL1, TLL2, TLN2, TLNRD1, TLR4, TLR5, TM6SF2, TM7SF2, TM9SF3, TM9SF4, TMA7, TMBIM1, TMBIM6, TMC4, TMC7, TMCO6, TMED1, TMED2, TMED3, TMED4, TMED9, TMEM101, TMEM11, TMEM115, TMEM116, TMEM120B, TMEM123-DT, TMEM127, TMEM129, TMEM132A, TMEM134, TMEM141, TMEM147, TMEM147-AS1, TMEM14B, TMEM150A, TMEM160, TMEM161A, TMEM165, TMEM17, TMEM171, TMEM179B, TMEM18, TMEM183A, TMEM184A, TMEM184B, TMEM184C, TMEM185B, TMEM191A, TMEM198B, TMEM200B, TMEM201, TMEM205, TMEM208, TMEM214, TMEM216, TMEM219, TMEM222, TMEM223, TMEM229B, TMEM234, TMEM238, TMEM240, TMEM248, TMEM250, TMEM254-AS1, TMEM256-PLSCR3, TMEM258, TMEM259, TMEM269, TMEM276-ZFTRAF1, TMEM35B, TMEM41A, TMEM41B, TMEM42, TMEM43, TMEM44-AS1, TMEM50B, TMEM51, TMEM52, TMEM53, TMEM54, TMEM63A, TMEM63B, TMEM70, TMEM72-AS1, TMEM80 (PMID 34520756)
- TMEM86A, TMEM86B, TMEM89, TMEM92, TMEM94, TMEM9B, TMEM9B-AS1, TMPPE, TMPRSS15, TMPRSS5, TMSB4X, TMUB2, TMX2-CTNND1, TMX4, TNFAIP2, TNFAIP8, TIPE1, TIPE3, TNFRSF10A, TNFRSF10A-DT, TNFRSF10D, TNFRSF11A, TNFRSF12A, TNFRSF14, TNFRSF1A, TNFRSF25, TNIP1, TNIP2, TNK1, CNOT12, TNNT1, TNPO2, TNRC18, TNS1, TNS2, TNS2-AS1, TNS3, TOB1-AS1, TOB2, TOB2P1, TOE1, TOLLIP, TOLLIP-DT, TOM1L1, TOMM20, TOMM22, TOMM34, TOMM5, TONSL, TOP1MT, TOP3A, TOP3B, TOR1A, TOR1B, TOR2A, TOR3A, TOR4A, TOX4, TP53BP2, TP53I13, TP53RK, TP73, TPBG, TPCN2, TPD52L2, TPGS1, TPI1, TPM3, TPM3P9, TPRG1L, TPST2, TPT1, TPT1-AS1, TPTEP2-CSNK1E, TRA2B, TRABD, TRADD, TRAF1, TRAF2, TRAF3, TRAF3IP2-AS1, TRAF4, TRAF6, TRAF7, TRAPPC1, TRAPPC10, TRAPPC14, TRAPPC2, TRAPPC2L, TRAPPC3, TRAPPC5, TRAPPC6A, TRAPPC9, TREX1, TRIB3, TRIM11, TRIM16, TRIM16L, TRIM26, TRIM28, TRIM3, TRIM35, TRIM39, TRIM39-RPP21, TRIM41, TRIM46, TRIM52-AS1, TRIM65, TRIM68, TRIM7, TRIM8, TRIP10, TRIP13, TRIP6, TRIR, TRIT1, TRMT1, TRMT10C, TRMT112, TRMT2A, TRMT44, TRMT6, TRMT61A, TRMT61B, TRMU, TRNAU1AP, TRNP1, TRNT1, TRPC4, TRPM4, TRPT1, TRPV1, TSC2, TSC22D1, TSC22D1-AS1, TSEN34, TSEN54, TSKU, TSNARE1, TSPAN10, TSPAN11, TSPAN14, TSPAN15, TSPAN17, TSPAN2, TSPO, TSPYL3, TSPYL2, TSPYL4, TSR2 (PMID 34520756)
- TSR3, TSSK6, TST, TSTD1, TTC21A, TTC28-AS1, TTC36-AS1, TTC38, TTC39C, TTC7A, TTC7B, TTL, TTLL12, TTPAL, TTTY15, TUBA1A, TUBA4A, TUBB, TUBB2A, TUBB2B, TUBB3, TUBB4B, TUBG1, TUBG2, TUBGCP2, TUBGCP6, TUFM, TUSC1, TUSC2, TUT7, TWF2, TWIST1, TWIST2, TXK, TXN, TXNDC15, TXNDC17, TXNL1, TXNL4A, TXNRD1, TXNRD2, TXNRD3, TYK2, TYRO3, TYSND1, TYW2, U2AF1, U2AF2, UAP1L1, UBA52, UBA7, UBAC1, UBALD2, UBE2D2, UBE2D4, UBE2H, UBE2I, UBE2L3, UBE2L6, UBE2M, UBE2N, UBE2O, UBE2Q2P13, UBE2Q2P16, UBE2S, UBE2V1, UBE2V2, UBE2Z, UBIAD1, UBL4A, UBL5, UBN1, UBOX5, UBQLN2, UBR5-DT, UBR7, UBTF, UBXN11, UBXN6, UCHL1, UCK1, UCKL1, UCKL1-AS1, UCN, UCP3, UEVLD, UFL1, UFM1, UFSP1, UGCG, UGDH-AS1, UHRF1, ULBP3, ULK1, ULK3, ULK4P1, ULK4P2, ULK4P3, UNC13A, UNC13D, UNC45A, UNC5A, UNC5D, UNC93B1, UNK, UNKL, UPF1, UPK1A, UPK3B, UPK3BL1, UPK3BL2, UQCC1, UQCC3, UQCC4, UQCC5, UQCR11, UQCRC1, UQCRFS1, UQCRH, UQCRQ, URB1-DT, URB2, URGCP, URGCP-MRPS24, URM1, USB1, USE1, USF2, USP1, USP10, USP11, USP16, USP19, USP20, USP22, USP2-AS1, USP35, USP36, USP38, USP3-AS1, USP4, USP43, USP5, USP50, UTP11, UTP14A, UTP18, UTP23, UTP3, UTP4 (PMID 34520756)
- UTS2B, UVSSA, UXT, VAC14, VAMP1, VAMP2, VAPA, VARS1, VARS2, VASH1, VAV2, VCF1, VCP, VDAC1, VDAC2, VEGFB, VESTAR, VEZF1, VHL, VILL, VKORC1, VMA12, VMA21, VMP1, VPS16, VPS18, VPS25, VPS26C, VPS28, VPS29, VPS4A, VPS51, VPS72, VPS9D1, VPS9D1-AS1, VRK3, VSIG8, VSTM5, VTI1B, VWA1, VWA8-AS1, VXN, WASF2, WASH2P, WASH3P, WASH5P, WASH7P, WASH8P, WBP1, WDR13, WDR18, WDR24, WDR4, WDR43, WDR45, WDR46, WDR5, WDR54, WDR55, WDR6, WDR62, WDR77, WDR81, WDR82, WDR83, WDR83OS, WDR88, WDR90, WDR97, WFS1, WHR1, WIPI1, WIZ, WLS, WNK4, WNT3, WNT5B, WRAP73, WWC2-AS2, WWP2, WWTR1, XAB2, XACT, XBP1, XDH, XIAP, XKR6, XKR8, XPO6, XRCC3, XRCC6, XXYLT1, XYLT2, YARS1, YARS2, YDJC, YEATS4, YIF1A, YIPF2, YIPF3, YIPF6, YJEFN3, YJU2, YJU2B, YKT6, YOD1, YPEL3, YPEL3-DT, YRDC, YTHDF2, YTHDF3, YTHDF3-DT, YWHAB, YWHAE, YWHAG, YWHAQ, ZAR1, ZBED1, ZBED10P, ZBTB11-AS1, ZBTB17, ZBTB2, ZBTB26, ZBTB4, ZBTB42, ZBTB43, ZBTB45, ZBTB47, ZBTB48, ZBTB5, ZBTB7A, ZBTB7B, ZBTB7C, ZC2HC1C, ZC3H15, ZC3H18, ZC3H3, ZC3H4, ZC3H7A, ZC3H7B, ZC3H8, ZCCHC10, ZCCHC18, ZCCHC2, ZCCHC24, ZCCHC3, ZCCHC8, ZCWPW1, ZDHHC1, ZDHHC12 (PMID 34520756)
- ZDHHC16, ZDHHC18, ZDHHC24, ZDHHC3, ZDHHC4, ZDHHC5, ZDHHC6, ZEB1-AS1, ZER1, ZFAND2A, ZFAND2B, ZFAND5, ZFAT, ZFHX3, ZFP2, ZFP36L1, ZFP41, ZFPL1, ZFPM1, ZFPM1-AS1, ZFTA, ZFX-AS1, ZFY, ZFYVE19, ZFYVE21, ZFYVE27, ZFYVE28, ZGLP1, ZGPAT, ZHX1-C8orf76, ZHX2, ZKSCAN1, ZKSCAN2, ZMAT5, ZMIZ1, ZMIZ2, ZMYND10, ZMYND19, ZNF101, ZNF12, ZNF121, ZBTB35, ZNF134, ZNF136, ZNF143, ZNF16, ZNF174, ZNF18, ZNF205, ZNF217, ZNF23, ZNF232, ZNF232-AS1, ZNF236-DT, ZNF252P-AS1, ZNF256, ZNF26, ZNF263, ZNF266, ZNF267, ZNF274, ZNF276, ZNF281, ZNF282, ZNF286A, ZNF286B, ZNF3, ZNF30, ZNF316, ZNF317, ZNF319, ZNF324, ZNF324B, ZNF32-AS3, NOAZFP, ZNF335, ZNF337, ZNF34, ZNF354A, ZNF354B, ZNF358, ZNF367, ZNF384, ZNF385A, ZNF396, ZNF397, ZNF407-AS1, ZNF408, ZNF410, ZNF414, ZNF419, ZNF425, ZNF433, ZNF440, ZNF444, ZNF446, ZNF460, ZNF469, ZNF473CR, ZNF48, ZNF480, ZNF485, ZNF487, ZNF491, ZNF496, ZNF497, ZNF497-AS1, ZNF500, ZNF503, ZNF503-AS1, ZNF511, ZNF512B, ZNF513, ZNF514, ZNF516, ZNF517, ZNF525, ZNF526, ZNF543, ZNF547, ZNF549, ZNF557, ZNF558, ZNF561, ZNF562, ZNF563, ZNF574, ZNF580, ZNF581, ZNF584, ZNF586, ZNF593, ZNF600, ZNF608, ZNF621, ZNF623, ZNF627, ZNF629, ZNF644, ZNF646, ZNF653, ZNF655, ZNF66, ZNF668, ZNF669, ZNF670, ZNF674-AS1, ZNF687, ZNF687-AS1, ZNF688 (PMID 34520756)
- ZNF689, ZNF692, ZNF696, ZNF697, ZNF699, ZNF7, ZNF70, ZNF703, ZNF706, ZNF707, ZNF710-AS1, ZNF74, ZNF740, ZNF747, ZNF749, ZNF761, ZNF764, ZNF765, ZNF765-ZNF761, ZNF768, ZNF771, ZNF773, ZNF774, ZNF775, ZNF778, ZNF785, ZNF786, ZNF79, ZNF791, ZNF792, ZNF799, ZNF8, ZNF813, ZNF823, ZNF830, ZNF837, ZNF843, ZNF865, ZNF878, ZNF891, ZNF93, ZNFX1, ZNHIT2, ZNRD2, ZNRF2P1, ZNRF2P2, ZP3, ZPR1, ZSCAN16, ZSCAN18, ZSCAN22, ZSCAN32, ZSCAN5A, ZSWIM3, ZSWIM6, ZSWIM7, ZSWIM8, ZSWIM8-AS1 (PMID 34520756)
- A4GALT, ABCA8, ABLIM1, ACKR3, ACSL5, ADCK2, ADGRG1, AFF3, AIF1L, AKR1B10, ALPG, ALPP, ANKRD2, ANXA3, ANXA8, AP1M2, APOB, APOL6, AQP3, ARHGAP28, ARHGAP8, ARHGEF16, ARHGEF2, ARHGEF5, ASS1, ATF3, ATP6V1B1, ATP6V1C2, B3GNT7, BICDL1, BIK, BTG1, CALD1, CAMK1D, CARMIL1, CDC14A, CDH1, CDH3, CDKN1C, CDKN2B, CELSR1, CHMP4C, CLDN4, CLDN7, CLIC3, CLMN, COBL, COBLL1, COL4A4, CPEB3, CPM, CRB3, CREG1, CSTA, CTSH, CXADR, CXCL16, CXXC5, CYP4B1, DDR1, DENND1C, DLK2, DMAC2L, DSC2, DSG2, DSG3, DSP, DST, E2F8, EFNA1, EGFR, EHF, ELAVL2, ELF1, ELF3, ELMO3, ELOVL7, ENPP5, EPB41L4A, EPB41L4B, EPB41L5, EPCAM, EPPK1, ERBB3, ERMP1, ESRP1, ESRP2, ETV7, F11R, F2RL1, FA2H, SACK1A, SACK1B, FANCF, FGD3, FGD6, FGF13, FGFR2, FLRT2, FOS, FOXC1, FOXP1, FRMD4B, FUT1, FXYD3, FZD10, GALNT12, GALNT3, GAS1, GATA3, GDPD3, GFOD1, GJB3, GLDC, GPR135, GPR87, GRAMD2A, GREB1, GRHL1, GRHL2, H19, HELLS, HES4, HFE, HOOK1, HOTAIR, HOXA1, HOXA3, HOXA5, HOXC6, HRK, ICAM1, ID2, IFI27, IFIT2, IFNAR2, IGF1R, IL17D, IL1RN, IL20RB, IRF6, IRX3, ITGB4, ITPRIPL2, JAG2, JPH1, KANK1, KANK4, KCNK5, KCTD1 (PMID 21095227)
- KLC3, KLF5, KLHL29, KLK10, KLK5, KLK6, KLK7, KLK8, KMT2C, KRT13, KRT15, KRT19, KRT4, KRT5, LAD1, LAMA5, LAMP3, LCN2, LIMK2, LLGL2, LMO7, LRATD2, LRP11, LRRC1, LSM11, LSR, MACC1, MAL2, MAML2, MANSC1, MAP7, MAP7D2, MARVELD2, MAST4, MATN2, MBP, MCC, MFSD6, MMP14, MMP28, MOB3B, MOCOS, MPP7, MRTO4, MTSS1, MUC1, MUC20, MX1, MYO5C, MYO6, NCOA7, NEBL, NEDD9, NMNAT1, NOS1AP, NOTCH1, NOTCH3, NPR3, NRIP1, NUP210, NUP62CL, OCLN, OLR1, OSR2, OVOL1, OVOL2, PADI2, PAK6, PALM, PATJ, PCLO, PDCD6, PDE8B, PDZD2, PER2, PIK3C2B, PIK3R1, PITPNM3, PKP2, PKP3, PLD1, PLEKHA7, PLEKHG3, PLXDC2, PLXNB1, PPARGC1A, PPL, PPP1R14C, PPP1R16B, PPP1R9A, PPTC7, PRICKLE1, PRR15L, PRRG4, PRSS16, PRSS8, PSMB2, PSTPIP2, PTK2B, PTP4A1, RAB11FIP1, RAB25, RAB3IP, RARB, RARG, RASEF, REEP1, RHOD, RIOK3, RIPK4, RNF144B, RTP4, S100A14, S100A9, S100P, SAMD12, SAMHD1, SCD, SCEL, SDC1, SERPINA3, SERPINB13, SFRP1, SH3PXD2A, SH3YL1, SKAP2, SLC16A7, SLC27A2, SLC35A3, SLC7A7, SLPI, SMG1, SNCAIP, SORL1, SOX15, SPECC1, SPINT1, SPINT2, SPOCK2, SPRR1B, SRCAP, ST14, ST6GALNAC2, ST6GALNAC5, STEAP4, STON2, SULF1, SULF2, SULT1E1, SVIP (PMID 21095227)
- SYDE2, SYNE2, SYT17, SYTL1, SYTL2, TACSTD2, TAOK1, TAPBPL, TC2N, TGM1, TIMP3, TINCR, TLCD4, TM2D1, TMC5, TMCC3, TMEM125, TMEM139, CDC50B, TMPRSS3, TMTC2, TNFSF10, TP63, TPD52L1, TRAF3IP3, TRIM22, TRIM24, TRIM29, TRMT2B, TSPAN13, TTC9, UNC5B, UPK1B, USP31, VGLL1, VGLL4, WDR17, WFDC2, WWOX, ZNF385B, ZNF462, ZNF611 (PMID 21095227)
- CXCL14, FBXO32, GDF2, LYPD6B, MXRA5, TMT1A, TP53I11, WNT4 (PMID 20015843)
- PTGIS, PTGS1 (PMID 17255567)
- CYP3A5 (PMID 12538830)

The compound results in increased expression of mRNA:
- A3GALT2, AACSP1, ABCA7, ABHD4, ABRACL, ACTA1, ACTB, ACTG1, ACTG2, ACTN1, ACTN1-DT, ACTR3, ADAMTS14, ADAMTS15, ADAMTSL4-AS1, ADORA2B, ADRB2, AHDC1, AIFM1, AIFM2, AIRE, AJAP1, AJUBA, AKAP12, AKAP17A, AKNAD1, ALDH1A3, ALDH1B1, ALDH3A1, ALDH4A1, ALPK2, ANKRD66, ANXA3, APCDD1, APEH, ARG2, ARHGDIB, ARHGEF16, ARID3A, ARL4C, ARNT2, ARPC2, ARPC4, ARPC4-TTLL3, ARTN, ASB2, ASB5, ASTN1, ATF3, ATP13A3-DT, ATP8B1, ATXN1-AS1, AWAT2, B4GALNT2, BAG3, BAIAP2, BAIAP2L2, BBOF1, BCAR1, BDKRB2, BHLHE40, BHLHE40-AS1, BLK, BMF, BPESC1, BPIFA2, BTD, C10orf90, C11orf24, C11orf68, C11orf91, C12orf75-AS1, PRMT2IP, C15orf62, C19orf33, C1orf185, C1QTNF7, C2CD2, C5orf67, CACNA1H, CALB2, CALD1, CAPN2, CAPNS2, CAPZB, CARD10, CARMN, CASR, CAVIN3, CBLC, CCDC187, CCDC89, CCL20, CCN1, CCN2, CCND1, CCR7, CD177, CD22, CD59, CD63, CD7, CD81, CD9, CDA, CDC42EP2, CDC42EP3, CDCP1, CDH5, CDK5R2, CDKN1A, CDKN1B, CELF4, CEMIP, CFL1, CFLAR, CFLAR-AS1, CHI3L1, CHRM1, CHRM2, CHRNA1, CHSY1, CIMIP5, CLEC18C, CMKLR1, CMTM2, CMTM3, CNN1, CNN2, COL15A1, COL18A1-AS1, COL21A1, COL6A6, CORO1C, COTL1, CPN1, CRH, CRISPLD2, CRMA, CROCC2, CSF2, CSF3, CSNK1D, CSRNP1, CSRP1, CTBP1-AS, CXCL6, CYP1A2, CYP26A1, CYSRT1 (PMID 34520756)
- CYTH4, CYTOR, DAPK1-IT1, DAPK3, DAW1, DDAH1, DGKE, DHRS3, DINOL, DLGAP4-AS1, DLL1, DNAI2, DNAJC5B, DNMBP, DNMBP-AS1, DNMT3L, DNMT3L-AS1, DPEP1, DRAP1, DRD4, DRGX, DSTN, DUSP1, DUSP4, DUSP5, DUSP8, DYNLT4, E2F7, EBP, EDN1, EGF, EGOT, EGR1, EGR2, EGR3, EGR4, EHD1, ELF4, EMD, EMP1, EMX1, EPGN, EPHA2, EPPK1, EPS8L2, ERRFI1, ETS1, ETV4, EXOC3, F2RL3, F3, FAM107A, FAM107B, FAM131B, FAM131B-AS2, FAM3D, FAM3D-AS1, FAT2, FBLIM1, FCMR, FER1L4, FER1L6, FER1L6-AS2, FGD2, FGF1, FGF5, FHL2, FIBP, FLG, FLNA, FLOT1, FLT3, FLVCR2, FOS, FOSB, FOXL1, FRMPD4, FTSJ1, FUCA1, FZD7, GAD1, GADD45A, GARIN4, GAS6, GASAL1, GBP1, GBP1P1, GBP2, GCAWKR, GFRA2, GGT3P, GGT8P, GJB2, GLIS2, GLRA1, GLRA4, GNG14, GNG7, GOLT1A, GPC1, GPR3, GPR68, GPRC5C, GRIN1, GRK6, GSN-AS1, GSTT4, GYPC, H1-9P, HAND2-AS1, HAS3, HCG20, HCG22, HES1, HK2, HLF, HMGA1, HMGA2-AS1, HMSD, HORMAD2, HPCAL1, HRK, HRNR, HS3ST2, HSD52, HTR1B, ICAM1, ICOSLG, IER2, IER3, IFFO2, IFIT3, IGF2BP2-AS1, IGFBP4, IL13, IL16, IL17REL, IL19, IL1A, IL20, IL32, IL6R-AS1, ILK, IQCJ-SCHIP1, IQCJ-SCHIP1-AS1, IQCN, IRAG1, IRAK1, IRF2BPL, IRX1 (PMID 34520756)
- ISLR2, ITGA11, ITGA3, ITGA5, ITPRIP, IZUMO4, JMJD6, JUN, KCNE1, KCNG2, KCNJ15, KCNJ6, KCNMB1, KCNN1, KCNQ2, KIF23-AS1, KIR2DL1, KIR2DL2, KIR2DL3, KIR2DS1, KIR2DS2, KIR2DS3, KIR2DS5, KIR3DS1, KIT, KLF10, KLF15, KLF2, KLF6, KLF7, KLF9, KLHL30, KLHL36, KRT16, KRT17, KRT17P1, KRT17P2, KRT33B, KRT34, KRT5, KRT80, KRTAP2-2, KRTAP2-3, KRTAP2-4, KRTAP4-7, KRTAP4-8, KRTAP4-9, KRTAP5-AS1, KRTAP9-7, KY, LACC1, LAMB3, LBH, LCN10, LDLR, LGI3, LHX4, LIF, LIF-AS1, LIF-AS2, LIMA1, LINC00174, LINC00229, LINC00243, LINC00316, LINC00322, LINC00398, LINC00452, LINC00460, LINC00474, LINC00484, LINC00518, LINC00552, LINC00589, LINC00601, LINC00673, LINC00683, LINC00702, LINC00881, LINC00887, LINC00900, LINC00908, LINC01031, LINC01106, LINC01123, LINC01132, LINC01151, LINC01227, LINC01238, LINC01280, LINC01291, LINC01345, LINC01346, LINC01348, LINC01422, LINC01589, LINC01629, LINC01686, LINC01714, LINC01778, LINC01819, LINC01861, LINC01891, LINC01970, LINC02012, LINC02025, LINC02028, LINC02029, LINC02072, LINC02130, LINC02133, LINC02192, LINC02227, LINC02288, LINC02289, LINC02294, LINC02332, LINC02347, LINC02376, LINC02399, LINC02410, LINC02537, LINC02547, LINC02551, LINC02688, LINC02783, LINC02874, LINC02900, LINC02912, LINC02995, LINC02998, LINC03001, LINC03040, LINC03042, LINC-PINT, LMNA, LMOD1, LNCATV, LOXL2, LPCAT2, LPP-AS2, LRP10, LRP5, LRRC14B, LRRC19, LRRC2, LRRN4, LTF, LTK, LUCAT1 (PMID 34520756)
- LYSMD4, MADCAM1, MAFF, MAFG, MAGIX, MAP1LC3A, MAP2K3, MAP3K14, MAPKAPK2, MARCHF10, MBP, MEAK7, MEGF6, MEIOC, MFNG, MGAM, MIDEAS, MIDN, MIR10392, MIR1-1HG, MIR12133, MIR1225, MIR1229, MIR1290, MIR130B, MIR181A1, MIR193A, MIR221, MIR2278, MIR22HG, MIR23A, MIR23AHG, MIR2682, MIR27A, MIR29A, MIR29B1, MIR3138, MIR3155A, MIR3176, MIR3614, MIR3680-1, MIR3680-2, MIR3918, MIR3972, MIR4435-2HG, MIR4444-1, MIR4444-2, MIR4505, MIR4669, MIR4695, MIR4745, MIR4797, MIR554, MIR5572, MIR5587, MIR612, MIR614, MIR619, MIR629, MIR636, MIR637, MIR645, MIR661, MIR663B, MIR6716, MIR6730, MIR6745, MIR6762, MIR6775, MIR6804, MIR6813, MIR6814, MIR6819, MIR6821, MIR6825, MIR6831, MIR6835, MIR6840, MIR6852, MIR6869, MIR6883, MIR6886, MIR6891, MIR6892, MIR6893, MIR7976, MIR8058, MIR8072, MIR935, MIR937, MISP, MMEL1, MMP14, MMP23A, MN1, MNT, MOB3A, MORC2-AS1, MS4A4A, MT2A, MUC4, MUC5B, MUC6, MUS81, MXRA7, MYADM, MYBPH, MYC, MYEOV, MYH11, MYH9, MYL12A, MYL7, MYL9, MYO16, MYO16-AS1, MYO1H, MYOSLID, MYT1, MYT1L, NADK, NAGLU, NAMA, NAT14, NCEH1, NDRG1, NECAB1, NEDD4L, NEURL1, NEUROG2, NEUROG2-AS1, NEXN, NFIL3, NGF, NGF-AS1, NIPAL4-DT, NKAIN1, NKX2-5, NLRP5, NOG, NOP14-AS1, NPAS4, NPTN-IT1, NPTX1, NR3C1, NR4A1, NR4A3, NTSR1, OAS2, ODC1 (PMID 34520756)
- OR2A1, OR2A42, PA2G4P4, PACRG-AS1, PADI1, PADI2, PADI3, PADI4, PALLD, PARD6B, PAX8, PAX8-AS1, PCAT5, PCBP3, PCDHGC3, PCDHGC4, PCDHGC5, PCP4, PCSK6, PDCD1LG2, PDE9A, PDGFB, PDLIM5, PDLIM7, PDPN, PDZK1IP1, PELATON, PER1, PFDN2, PFKL, PFKP, PFKP-DT, PHC2, PICART1, PIK3R5, PIM3, PKD1L3, PLA2G6, PLAU, PLCL1, PLD6, PLEC, PLEKHF1, PLEKHG4B, PLK3, PLOD1, POU2F3, PPL, PPP1R15A, PPP1R3B, PPP2R5B, PRAM1, PRCD, PRDM8, PRG2, PRICKLE2-AS3, PRKAR1B-AS1, PRKCG, PROSER2-AS1, PRR7-AS1, PTGER4, PTGES, PTGES3L, PTPRH, PVR, PXDC1, RAB33A, RAB38, RARRES2, RASD1, RCAN1, RELB, RERG, RFLNA, RFX3-DT, RIN1, RIPK4, RIPOR3, RNF220, RNF223, RNF224, RNF39, RPL13P5, RPL26L1, RPL26L1-AS1, RRAD, RSU1, RSU1P2, RTL6, RTP3, RUFY1-AS1, S100A3, SACS-AS1, SAMD4A, SBK2, SBK3, SCART1, SCHIP1, SCIRT, SCN10A, SCUBE1, SCUBE1-AS1, SCX, SDS, SECTM1, SEPTIN9-DT, SERPINB2, SERPINE1, SERTAD4-AS1, SFRP2, SGSM2, SH3BP2, SH3BP4, SHB, SHISA7, SHISA9, SHROOM2, SI, SIGLEC15, SIK1, SIM2, SIRPB1, SKOR1, SLA, SLC16A6, SLC17A2, SLC20A2, SLC25A4, SLC25A45, SLC26A9-AS1, SLC2A1, SLC2A1-DT, SLC2A4, SLC2A9, SLC34A3, SLC35G3, SLC35G4, SLC37A2, SLC38A5, SLC44A3-AS1, SLC7A5, SLC7A5P2, SLC7A7, SMAD3, SMAD7, SMAP2, SMIM19, SMIM29, SMS, SNAI2 (PMID 34520756)
- SNORA104, SNORA80B, SNORA91, SNORD139, SNORD140, SNX18, SPACA7, SPATA3-AS1, SPINT2, SPOCD1, SPRY2, SPRY4-AS1, SPRY4-IT1, SRF, SSH1, SSUH2, STC1, STC2, STOM, STRA6, STX12, SWINGN, SYNJ2-IT1, SYT2, TACSTD2, TAGLN, TBATA, TCAF2, TCAF2P1, TESC-AS1, TEX26-AS1, TFCP2L1, TGFB1I1, TGFBR1, THBS1, TIMP3, TINAGL1, TIPARP-AS1, TMEM132D, TMEM40, TMEM45B, TMEM88, TNC, TNFAIP3, TNFRSF14-AS1, TNFSF14, TNFSF4, TNK2, TNNC1, TNRC17, TNS4, TOM1, TP53AIP1, TPCN1, TPM1, TPM2, TPM4, TPRA1, TRAM2, TRARG1, TRIDDENT, TRIM10, TRIM55, TRPM3, TRPM8, TSC22D3, TSPAN4, TTC39C-AS1, TTC7B-AS1, TTLL8, TTYH3, TUFT1, TXN2, UBALD1, UGT1A1, UGT1A4, UGT1A5, UGT1A9, UMODL1, UMODL1-AS1, USP2, VAC14-AS1, VASN, VASP, VCL, VDR, VEGFA, VGLL2, VIPR1, VSIG1, VSIR, VTCN1, WDR1, WNT7A, WNT7B, WNT9A, WWTR1-AS1, XIRP2-AS1, XXYLT1-AS2, YBX2, ZBTB21, ZDHHC7, ZFP36L2, ZFP57, ZIM3, ZNF295-AS1, ZNF395, ZNF598, ZNF628, ZNF860, ZSWIM4, ZYX (PMID 34520756)
- ABCC3, ABLIM3, ACHE, ACSS3, ADAM19, ADAMTS12, ADAMTS3, AGTR1, AHRR, AKR1C2, ANTXR2, ANXA6, APBA2, ARMCX2, ARMCX4, ASPHD1, ATOH8, ATP8A2, B4GALNT1, B4GALT6, BCHE, BEX5, MIR155HG, BICD1, BIN1, CA12, CATSPER1, CD163L1, CD44, CDK15, CFAP251, CHST2, CLDN11, COL16A1, COL1A1, CPNE7, CPNE8, CREB3L1, CRISPLD1, CXCL5, CYGB, DCBLD2, DIP2C, DNAJA4, DNER, DOCK2, DOK7, DPF3, DUSP6, DYRK3, EDNRA, EEIG2, EIF5A2, EMP3, EPDR1, EREG, ETV1, ETV5, EVA1A, EVI2A, FAM167A, FAM20C, FEZ1, FGF2, FLI1, FLNC, FOSL1, FOXC2, FPR1, FRMD4A, GALNT15, GCNT2, GDA, GJA3, GLIPR1, GLIS1, GNG11, GPR155, GPSM3, GPX3, GREM1, GSDMB, GUCY1B1, H1-2, H2AC13, H2AC6, H4C8, HCLS1, HLA-DRB1, HMOX1, HNRNPM, HOXB2, HOXB4, HTRA3, HYI, IGHG1, IGHMBP2, IL1R1, IL33R, IL24, IL31RA, KCTD14, KRTAP2-1, KYNU, LAMA1, LAMA4, LAPTM5, LETM2, LRRC46, LSP1, LY6K, MAN1A1, MAPK12, MGLL, MGST3, MRAP2, MXD4, MYL2, NAP1L3, NEGR1, NEK6, NFATC4, NFE2L3, NKD2, NME4, NOVA1, NXPE3, OLAH, PAG1, PAK3, PARVB, PCDHB5, PCOLCE2, PDE4B, PDGFA, PDK4, PGF, PHLDA1, PIR, PLPP2, PLXND1, PNPLA3, POLN, PORCN, PPARG, PRDM6, PRG1, PRKCA, PROCR, PRRT3 (PMID 21095227)
- PSCA, QSOX2, RAB3B, RAC2, RGCC, RGS17, RIPOR2, RNF24, RPL32P3, RUNX1, S100A6, S1PR3, SAMD11, SATB2, SEC14L1, SEC14L4, SEMA4F, SERPINA1, SERPINI1, SERTAD4, SFTA1P, SH3KBP1, SHISA2, SLC22A4, SLITRK5, SMTN, SNPH, SOCS3, SPDL1, SPOCK1, SPRY4, SQSTM1, SRPX, STEAP1, SUSD3, SUSD5, SYNJ2, SYT1, SYT15, TCEAL7, TFPI, TGFB2, TGFBI, THBS2, THY1, TIMP1, TIPARP, TLE3, TLR4, TMCO5A, TMEM156, TMEM204, TMEM92, TMSB15A, TNFRSF10D, TNFRSF1A, TOX, TRAM1L1, TRIB2, TRO, TTC38, TTLL3, TWIST2, UCHL1, USP6, VAMP5, VAT1, VCAN, VPS53, WAS, ZCCHC24, ZIK1, ZNF382, ZNF43, ZNF469, ZNF711, ZNF697 (PMID 21095227)
- ANGPTL4, CYP1B1, GPAT3, GPX2, MMP1, NQO1, SAMD5, TFRC (PMID 20015843)
- CCL2, CXCL8 (PMID 21235221)
- IL1B, TNF (PMID 18406506)
- MMP2, MMP9 (PMID 22516759)
- PLA2G4A, PTGS2 (PMID 17255567)
- TRPA1, TRPV1 (PMID 36847817)
- CBR1 (PMID 22531821)
- CYP1A1 (PMID 17012224)
- DGKG (PMID 21742783)
- SLC39A8 (PMID 22345571)

The compound results in decreased nitrosation of protein:
- AGT, AREG, CCL5, CD14, CP, CRP, EGF, EGFR, FGA, FGF2, HBEGF, HGF, ICAM1, IGF1, LEP, MMP1, MMP2, MMP9, PDGFA, SELE, SFTPA1, TGFA, TNF, VEGFA (PMID 21652289)

The compound analog results in increased expression of protein:
- BMI1, CDH2, POU5F1, VIM (PMID 25447409)
- AKT1, CDKN1A, NECTIN4 (PMID 24467951)
- ATF3, CXCL8, IL6 (PMID 28185985)
- CCN2, CLU (PMID 23155386)
- CHRNA9, CHRND (PMID 24607864)
- HMOX1, NQO1 (PMID 28108387)
- SELE, VCAM1 (PMID 24603126)
- BAX (PMID 23665932)
- CCND1 (PMID 19207549)
- CDK4 (PMID 26506537)
- EZH2 (PMID 25526925)
- SERPINE1 (PMID 20079143)

The compound analog results in increased expression of mRNA:
- CD44, HOTAIR, MALAT1, PROM1 (PMID 25447409)
- BAX, CAT, TP53 (PMID 23665932)
- CCN2, CLU, FN1 (PMID 23155386)
- CXCL8, IL6 (PMID 28185985)
- SELE, VCAM1 (PMID 24603126)
- CHRNA9 (PMID 24607864)
- SERPINE1 (PMID 20079143)

The compound results in increased expression of protein:
- EGR1, GADD45B, HMOX1, NQO1, NR4A1 (PMID 20015449)
- CSF2, CXCL8, PTGS2 (PMID 27836898)
- AHR, CYP1A1 (PMID 17012224)
- ICAM1, VCAM1 (PMID 11601680)
- CBR1 (PMID 22531821)
- SELE (PMID 15560890)
- SLC39A8 (PMID 22345571)

The compound affects the expression of mRNA:
- ADAP1, ADPRHL1, C1QTNF12, COL5A3, HECW2, ICAM4, NFATC2, RFX2 (PMID 34520756)
- NOS3 (PMID 15178637)

The compound analog results in decreased expression of protein:
- CDK14, CTNNB1 (PMID 25680692)
- CDH1 (PMID 25447409)
- CDKN1A (PMID 26506537)
- PLAT (PMID 20079143)
- SCARB1 (PMID 24423486)
- SIRT4 (PMID 24603126)

The compound results in increased activity of protein:
- CDKN1A, TP53 (PMID 22516759)
- TRPA1, TRPV3 (PMID 29658714)
- CYP1A1 (PMID 26838041)
- CYP1A2 (PMID 16044115)

The compound analog results in increased secretion of protein:
- IL1B, IL6, TNF (PMID 24603126)
- CXCL8 (PMID 28108387)
- FN1 (PMID 23155386)

The compound analog affects the localization of protein:
- BACH1, NFE2L2 (PMID 28108387)
- RELA (PMID 24603126)
- VCL (PMID 19394402)

The compound analog results in increased activity of protein:
- CASP3, CAT (PMID 23665932)
- PARP1 (PMID 11217149)
- TRPA1 (PMID 23541125)

The compound analog results in decreased expression of mRNA:
- CDK14 (PMID 25680692)
- CHRND (PMID 24607864)
- MIR218-1 (PMID 25526925)
- SIRT4 (PMID 24603126)

The compound results in increased metabolism of protein:
- KRT18, KRT7, KRT8, VIM (PMID 20015449)

The compound results in decreased expression of protein:
- ALPL, PTH (PMID 18035141)
- TIMP3 (PMID 21742783)

The compound analog affects the expression of:
- CDH1, MGMT, RASSF1 (PMID 23174910)

The compound analog affects the methylation of promoter:
- CDH1, MGMT, RASSF1 (PMID 23174910)

The compound results in increased secretion of protein:
- CXCL8, TNF (PMID 18406506)
- MMP1 (PMID 21742783)

The compound results in decreased activity of protein:
- ABCB1 (PMID 19135510)
- HDAC2 (PMID 18421014)

The compound results in increased phosphorylation of protein:
- MAPK8, MAPK9 (PMID 27836898)

The compound analog results in increased phosphorylation of protein:
- STAT3 (PMID 25447409)
- TP53 (PMID 23665932)

The compound affects the expression of protein:
- BDNF (PMID 20631062)

Compound: Smoke (MeSH D012906)
